Regulon: HutC regulon
Organism: Pseudomonas fluorescens Pf-5
Source: RegPrecise 3
Regulator type: Transcription factor
Regulation mode: repressor
Size: 13 genes in 3 operons
Method: comparative genomics reconstruction; positions are relative to the first gene's start codon
Biological process: Histidine utilization
Effector: cis-Urocanic acid
Regulator family: GntR/Others
Regulator locus tag: PFL_0399
Regulog: HutC - Pseudomonadaceae

Regulated operons:
Operon hutC-hutD
  Site: TTATTTGTATATACATATAC at -85 (score 5.4)
  hutC (PFL_0399): Histidine utilization repressor, GntR family
  hutD (PFL_0400): Conserved hypothetical protein related to histidine degradation
Operon hutF
  Site: GTATATGTATATACAAATAA at -42 (score 5.4)
  hutF (PFL_0398): Formiminoglutamic iminohydrolase (EC 3.5.3.13)
Operon hutU-COG1457 (CodB)-hutX-hutW-hutV-hutH2-hutH-hisT-hutI-hutG
  Sites: TTGATTGCATATGCTTGTAT at -96 (score 4.6); ATGCTTGTATGTACAAGTAA at -86 (score 6.1)
  hutU (PFL_0401): Urocanate hydratase (EC 4.2.1.49)
  COG1457 (CodB) (PFL_0402): Permease, cytosine/purines, uracil, thiamine, allantoin family protein
  hutX (PFL_0403): Histidine ABC transporter, histidine-binding protein (TC 3.A.1)
  hutW (PFL_0404): Histidine ABC transporter, permease protein (TC 3.A.1)
  hutV (PFL_0405): Histidine ABC transporter, ATP-binding protein
  hutH2 (PFL_0406): Histidine ammonia-lyase (EC 4.3.1.3)
  hutH (PFL_0407): Histidine ammonia-lyase (EC 4.3.1.3)
  hisT (PFL_0408): Histidine transport protein (permease)
  hutI (PFL_0409): Imidazolonepropionase (EC 3.5.2.7)
  hutG (PFL_0410): N-formylglutamate deformylase (EC 3.5.1.68)
